Metabolic feedback loops affecting gene expression in Saccharomyces cerevisiae
Lipoic Acid Metabolism in Microbial Pathogens. Maroya D. Spalding, et al. Microbiol Mol Biol Rev. 2010 Jun;74(2):200-228. PMC2884412, F4

Metabolic feedback loops affecting gene expression in Saccharomyces cerevisiae. Acetyl-CoA is used by the tricarboxylic acid cycle (TCA) and the type II fatty acid synthase (FAS), which provides the substrate for lipoate synthesis. The lipoate synthesis pathway proteins Lip2, Lip3, and Lip5 and the H protein (Gcv3) are required for activation of the lipoate-dependent complexes PDH, KDH, and GCV. An unidentified product of the FAS is required for activation of the ribonucleoprotein RNase P and the processing of RNase P component RPM1 itself. RNase P activation results in efficient processing of RNAs, affecting mitochondrial gene expression. Proteins are colored in blue and RNA in green. Red dotted arrows indicate activation steps.
